Regulator: NRG1
Species: Saccharomyces cerevisiae S288C
Database: Saccharomyces Genome Database
Regulator gene: YDR043C, transcriptional regulator NRG1

Targets (94):
- YNCB0013W (tQ(UUG)B), tRNA-Gln: microarray RNA expression level
- YBL029C-A, uncharacterized protein: chromatin immunoprecipitation-chip
- YBL029W, uncharacterized protein: chromatin immunoprecipitation-chip
- PET9 (YBL030C), ADP/ATP carrier protein PET9: chromatin immunoprecipitation-chip
- RCR1 (YBR005W), Rcr1p: microarray RNA expression level
- GAL7 (YBR018C), UDP-glucose:hexose-1-phosphate uridylyltransferase: chromatin immunoprecipitation-chip
- NRG2 (YBR066C), Nrg2p: chromatin immunoprecipitation-chip
- TBS1 (YBR150C), Tbs1p: chromatin immunoprecipitation-chip
- APD1 (YBR151W), Apd1p: chromatin immunoprecipitation-chip
- ICS2 (YBR157C), Ics2p: chromatin immunoprecipitation-chip
- AMN1 (YBR158W), Amn1p: chromatin immunoprecipitation-chip
- HSP30 (YCR021C), Hsp30p: microarray RNA expression level
- NUR1 (YDL089W), Nur1p: chromatin immunoprecipitation-chip
- RAM1 (YDL090C), protein farnesyltransferase: chromatin immunoprecipitation-chip
- NRG1 (YDR043C), transcriptional regulator NRG1: chromatin immunoprecipitation-chip
- HEM13 (YDR044W), coproporphyrinogen oxidase: chromatin immunoprecipitation-chip
- SED1 (YDR077W), Sed1p: chromatin immunoprecipitation-chip
- ALT2 (YDR111C), alanine transaminase ALT2: chromatin immunoprecipitation-chip
- PPM1 (YDR435C), leucine carboxy methyltransferase: chromatin immunoprecipitation-chip
- PPZ2 (YDR436W), salt homeostasis regulator: chromatin immunoprecipitation-chip
- GNP1 (YDR508C), glutamine permease GNP1: chromatin immunoprecipitation-chip
- SMT3 (YDR510W), SUMO family protein SMT3: chromatin immunoprecipitation-chip
- IRC22 (YEL001C), Irc22p: chromatin immunoprecipitation-chip
- UTR2 (YEL040W), chitin transglycosylase UTR2: chromatin immunoprecipitation-chip
- MNN1 (YER001W), alpha-1,3-mannosyltransferase MNN1: chromatin immunoprecipitation-chip
- YER010C, bifunctional 4-hydroxy-4-methyl-2-oxoglutarate aldolase/oxaloacetate decarboxylase: chromatin immunoprecipitation-chip
- TIR1 (YER011W), GPI-anchored mannoprotein: chromatin immunoprecipitation-chip
- MIG3 (YER028C), Mig3p: chromatin immunoprecipitation-chip
- SMB1 (YER029C), mRNA splicing protein SMB1: microarray RNA expression level
- SHC1 (YER096W), Shc1p: chromatin immunoprecipitation-chip
- FTR1 (YER145C), high-affinity iron permease FTR1: chromatin immunoprecipitation-chip
- LSM5 (YER146W), RNA-binding protein LSM5: chromatin immunoprecipitation-chip
- GSY1 (YFR015C), glycogen (starch) synthase GSY1: chromatin immunoprecipitation-chip
- ERG4 (YGL012W), delta(24(24(1)))-sterol reductase: chromatin immunoprecipitation-chip
- PDR1 (YGL013C), drug-responsive transcription factor PDR1: chromatin immunoprecipitation-chip
- FMP48 (YGR052W), protein kinase FMP48: chromatin immunoprecipitation-chip
- YGR237C, uncharacterized protein: chromatin immunoprecipitation-chip
- FAF1 (YIL019W), Faf1p: chromatin immunoprecipitation-chip
- HIS6 (YIL020C), 1-(5-phosphoribosyl)-5- ((5-phosphoribosylamino)methylideneamino)imidazole-4-carboxamide isomerase HIS6: chromatin immunoprecipitation-chip
- GAT4 (YIR013C), Gat4p: chromatin immunoprecipitation-chip
- VLD1 (YIR014W), Vld1p: chromatin immunoprecipitation-chip
- IME2 (YJL106W), protein kinase IME2: chromatin immunoprecipitation-chip
- YJL107C, uncharacterized protein: chromatin immunoprecipitation-chip
- CDC6 (YJL194W), AAA family ATPase CDC6: chromatin immunoprecipitation-chip
- ELO1 (YJL196C), fatty acid elongase ELO1: chromatin immunoprecipitation-chip
- ABM1 (YJR108W), Abm1p: microarray RNA expression level
- YKL096C-B, uncharacterized protein: chromatin immunoprecipitation-chip
- CWP1 (YKL096W), Cwp1p: chromatin immunoprecipitation-chip
- HAP4 (YKL109W), transcription factor HAP4: chromatin immunoprecipitation-chip
- KTI12 (YKL110C), Kti12p: chromatin immunoprecipitation-chip
- CCP1 (YKR066C), cytochrome-c peroxidase: chromatin immunoprecipitation-chip
- GPT2 (YKR067W), bifunctional glycerol-3-phosphate/glycerone-phosphate O-acyltransferase GPT2: chromatin immunoprecipitation-chip
- YLR012C, uncharacterized protein: chromatin immunoprecipitation-chip
- GAT3 (YLR013W), Gat3p: chromatin immunoprecipitation-chip
- YLR162W, uncharacterized protein: microarray RNA expression level
- RRT15 (YLR162W-A), Rrt15p: microarray RNA expression level
- SKG3 (YLR187W), Skg3p: chromatin immunoprecipitation-chip
- NCW2 (YLR194C), Ncw2p: microarray RNA expression level
- PDR8 (YLR266C), Pdr8p: chromatin immunoprecipitation-chip
- BOP2 (YLR267W), Bop2p: chromatin immunoprecipitation-chip
- PML39 (YML107C), Pml39p: microarray RNA expression level
- GTR1 (YML121W), Rag GTPase GTR1: chromatin immunoprecipitation-chip
- PHO84 (YML123C), phosphate transporter PHO84: chromatin immunoprecipitation-chip
- HXT2 (YMR011W), hexose transporter HXT2: chromatin immunoprecipitation-chip
- YMR084W, putative glutamine--fructose-6-phosphate transaminase: chromatin immunoprecipitation-chip
- YMR085W, uncharacterized protein: microarray RNA expression level
- GID8 (YMR135C), glucose-induced degradation complex subunit GID8: chromatin immunoprecipitation-chip
- GAT2 (YMR136W), Gat2p: chromatin immunoprecipitation-chip
- HOR7 (YMR251W-A), Hor7p: chromatin immunoprecipitation-chip
- DIA1 (YMR316W), Dia1p: microarray RNA expression level
- NCE103 (YNL036W), carbonate dehydratase NCE103: microarray RNA expression level
- AQR1 (YNL065W), Aqr1p: chromatin immunoprecipitation-chip
- PDR16 (YNL231C), phosphatidylinositol transporter: chromatin immunoprecipitation-chip
- FRE4 (YNR060W), ferric-chelate reductase: chromatin immunoprecipitation-chip
- YOL014W, uncharacterized protein: microarray RNA expression level
- CMK2 (YOL016C), calmodulin-dependent protein kinase CMK2: microarray RNA expression level
- YAP7 (YOL028C), Yap7p: chromatin immunoprecipitation-chip
- IDH2 (YOR136W), isocitrate dehydrogenase (NAD(+)) IDH2: chromatin immunoprecipitation-chip
- RUP1 (YOR138C), Rup1p: chromatin immunoprecipitation-chip
- SFL1 (YOR140W), Sfl1p: chromatin immunoprecipitation-chip
- RCN2 (YOR220W), Rcn2p: microarray RNA expression level
- ISU2 (YOR226C), putative iron-binding protein ISU2: chromatin immunoprecipitation-chip
- HER1 (YOR227W), Her1p: chromatin immunoprecipitation-chip
- TPO4 (YOR273C), Tpo4p: microarray RNA expression level
- YOR385W, uncharacterized protein: microarray RNA expression level
- CIP1 (YPL014W), Cip1p: microarray RNA expression level
- RMI1 (YPL024W), Rmi1p: chromatin immunoprecipitation-chip
- SKS1 (YPL026C), putative serine/threonine protein kinase SKS1: chromatin immunoprecipitation-chip
- PDR12 (YPL058C), ATP-binding cassette multidrug transporter PDR12: chromatin immunoprecipitation-chip
- USV1 (YPL230W), Usv1p: chromatin immunoprecipitation-chip
- JID1 (YPR061C), Jid1p: chromatin immunoprecipitation-chip
- FCY1 (YPR062W), cytosine deaminase: chromatin immunoprecipitation-chip
- TPO3 (YPR156C), spermine transporter: chromatin immunoprecipitation-chip
- TDA6 (YPR157W), Tda6p: chromatin immunoprecipitation-chip
